MNXR171413: 8-oxo-dGTP diphosphohydrolase

Reaction: 8-oxo-dGTP + H2O = 8-oxo-dGDP + H(+) + phosphate
Mass and charge balanced.
EC numbers: 3.6.1.69 (8-oxo-(d)GTP phosphatase)

The same reaction in each source database:
- KEGG R12533 (8-oxo-dGTP diphosphohydrolase): 8-Oxo-dGTP + H2O <=> 8-Oxo-dGDP + Orthophosphate
- MetaCyc RXN-20666: 8-oxo-dGTP + H2O => 8-oxo-dGDP + phosphate + H+
- Rhea 59980: 8-oxo-dGTP + H2O = 8-oxo-dGDP + phosphate + H(+)
